SynGO synapse annotation of Syn2
GO-CAM causal activity model. Organism: Mus musculus.
Rationale: Synapsin-II and Syn-I/II double knockouts, but not synapsin-I knockouts, exhibit decreased post-tetanic potentiation and severe synaptic depression upon repetitive stimulation. The phenotype of the synapsin knockouts could be explained either by deficient recruitment of synaptic vesicles to the active zone, or by impaired maturation of vesicles at the active zone.. Experimental description: Methods: generation of synapsin II KO mice. ES cells from SV129 mice.

Annotated activities:
1. activity of Syn2 [field potential recording, knockout: PMID 7777057]
   part of: synaptic vesicle cycle (occurs in Schaffer collateral - CA1 synapse) [PMID 7777057]

Gene products: Syn2